# xanthosine ribohydrolase
KEGG reaction R02143

[Equation]
Xanthosine + H2O <=> Xanthine + D-Ribose

[Compounds]
  H2O (C00001, H2O)
  D-Ribose (C00121, C5H10O5)
  Xanthine (C00385, C5H4N4O2)
  Xanthosine (C01762, C10H12N4O6)

[Substrate-product pairs]
  Xanthine / Xanthosine (RC00122)
  D-Ribose / Xanthosine (RC00318)

[Pathways]
  Purine metabolism (map00230)
  Metabolic pathways (map01100)
  Biosynthesis of secondary metabolites (map01110)
  Nucleotide metabolism (map01232)

[Enzymes]
  purine nucleosidase (EC 3.2.2.1)

[Orthologs]
  purine nucleosidase (K01239)

[Cross-references]
  RHEA: 27997
